Kinetic measurements of one enzymatic reaction
Burkholderia cepacia: FAD reductase (NADH) (EC 1.5.1.37), tftC (O87008). Source: Characterization of chlorophenol 4-monooxygenase (TftD) and NADH:FAD oxidoreductase (TftC) of Burkholderia cepacia AC1100 (PMID 19915006).
  forward direction

Reaction: FAD + NADH:FAD oxidoreductase <-> Enzyme-FAD complex (SABIO-RK)